# 5-Phosphoribosylamine
KEGG compound C03090
Also called: 5-Phospho-beta-D-ribosylamine; 5-Phospho-D-ribosylamine; 5-Phosphoribosyl-1-amine

Properties
* Formula: C5H12NO7P
* Exact mass: 229.0351
* Mol weight: 229.13

Reactions
* ATP + D-Ribose 5-phosphate + Ammonia <=> ADP + Orthophosphate + 5-Phosphoribosylamine (R01053, EC 6.3.4.7)
* 5-Phosphoribosylamine + Diphosphate + L-Glutamate <=> L-Glutamine + 5-Phospho-alpha-D-ribose 1-diphosphate + H2O (R01072, EC 2.4.2.14)
* ATP + 5-Phosphoribosylamine + Glycine <=> ADP + Orthophosphate + 5'-Phosphoribosylglycinamide (R04144, EC 6.3.4.13)

Pathways
* Purine metabolism (map00230)
* Alanine, aspartate and glutamate metabolism (map00250)
* Metabolic pathways (map01100)
* Biosynthesis of secondary metabolites (map01110)

Modules
* De novo purine biosynthesis, PRPP + glutamine => IMP (M00048)

Cross-references
* PubChem: 5988
* ChEBI: 37737
* KNApSAcK: C00007377
* PDB-CCD: GRF[PDBj]
* J-GLOBAL: J40.074B
